SELP
Organism: Homo sapiens
Protein name: P-selectin

Receptors in cell-cell communication lists:
- SELPLG (P-selectin glycoprotein ligand 1): listed by CellPhoneDB (via LIANA), HPMR (via LIANA), NicheNet v1, NicheNet v2, OmniPath ligrecextra; most lists have ligand and receptor the other way round; PMID 26627825, 19118202, 11081633, 9129046, 10713099, 9128259, 17145710, 17064811
- CD34 (Hematopoietic progenitor cell antigen CD34): listed by Baccin 2019 (via LIANA); most lists have ligand and receptor the other way round
- GP1BA (Platelet glycoprotein Ib alpha chain): listed by NicheNet v1; predicted
- ICAM1 (Intercellular adhesion molecule 1): listed by ConnectomeDB2025; PMID 14507735